Regulog: ZraR - Desulfovibrionales
Species: Desulfovibrionales
Database: RegPrecise 3
Biological process: Zinc homeostasis
Effector: Zinc ion, (Zn2+)
Regulator family: Fis
Regulator type: Transcription factor
Regulation mode: activator
Genomes: Desulfovibrio desulfuricans G20 (4 genes); Desulfovibrio vulgaris Hildenborough (3 genes); Desulfovibrio vulgaris str. Miyazaki F (3 genes); Lawsonia intracellularis PHE/MN1-00 (3 genes); Desulfovibrio piger ATCC 29098 (1 genes); Desulfovibrio desulfuricans subsp. desulfuricans str. ATCC 27774 (1 genes); Desulfovibrio magneticus RS-1 (2 genes)
Most common sites: TGTTCAATATTTGTACA, CGTCTATTTTTTATACA, TGTATGTTTTTTATACA, TGTATAAAAAAAAGACA, TGTCTTGTTTTTATACA, TGTATAAAAATTGTACA

Regulated gene orthologs, most conserved first:
- zraS (Sensor protein of zinc sigma-54-dependent two-component system): 5 of 7 genomes (Dde_0110, DVU3382, DvMF_2148, LI1078, DMR_19620)
- zraR (two component, sigma54 specific, transcriptional regulator, Fis family): 5 of 7 genomes (Dde_0109, DVU3381, DvMF_2149, LI1079, DMR_19630)
- zraP (Zinc resistance-associated protein): 4 of 7 genomes (Dde_0111, DVU3384, DvMF_2147, DESPIG_02788)
- LI1080 (hypothetical protein): 2 of 7 genomes (LI1080, Ddes_1704)
